nos1 (ZFIN:ZDB-GENE-001101-1)
Organism: Danio rerio
Type: Gene Ontology causal activity model

Annotated activities:
- nos1 acts causally upstream of or within serotonin receptor signaling pathway [PMID 28951000]
- nos1 acts causally upstream of or within collateral sprouting [PMID 21159953]
- nos1 acts causally upstream of or within hematopoietic stem cell differentiation [PMID 19450519]
- nos1 acts causally upstream of or within nitric oxide-cGMP-mediated signaling [PMID 28951000]
- nos1 acts causally upstream of or within ventral spinal cord development [PMID 21159953]
- nos1 acts causally upstream of or within liver development [PMID 24388745]